Pathway figure: Cell adhesion molecules (CAMs) regulate protein synthesis machinery
Paper: Cell Adhesion Molecules and Protein Synthesis Regulation in Neurons. Irina Kozlova, et al. Front Mol Neurosci. 2020;13:592126. PMC7689008, F1
Automatic matches of the figure's words to Homo sapiens gene names (unchecked): FYN, SRC, PTEN, EIF4E, MTOR, TF

Caption: Cell adhesion molecules (CAMs) regulate protein synthesis machinery. CAMs such as neural cell adhesion molecule (NCAM), down syndrome cell adhesion molecule (DSCAM), DSCAM-Like-1 (DSCAML1), and L1 are cleaved by proteases, releasing fragments containing their intracellular domains, which are transported into the nucleus (1). In the nucleus, the CAM-derived fragments regulate the transcription of genes involved in neuronal differentiation and synapse formation by binding to transcription factors. Several CAMs, including NCAM, L1, and N-cadherin, activate the MAPK pathway, which results in the phosphorylation of transcription factors such as cyclic AMP response-element binding protein (CREB), thereby regulating transcription (2). NCAM activates the mitogen-activated protein kinase (MAPK) pathway by clustering and activating fibroblast growth factor receptor (FGFR) at the cell surface (2) and by activating an Src family kinase Fyn in lipid rafts (3). The mammalian target of rapamycin (mTOR) pathway, which controls the rate of translation, can be either activated or inhibited by CAMs. Homophilic binding of NB3 inhibits the mTOR pathway via PTPσ, whereas neuroligin-3 inhibits the mTOR pathway in cultured neurons and decreases the rate of protein translation by stabilizing the mTOR repressor PTEN (4). Adhesion molecule on glia (AMOG) increases cell size, when expressed in human glioma cells, and activates mTOR in these cells by promoting Akt phosphorylation independently of PI3K (5). The trafficking of newly synthesized proteins via TGN-derived organelles is regulated by NCAM, which binds to these organelles via spectrin, and traps them at contact sites between neurons, thus directing newly synthesized proteins to nascent synapses (6). The activation of Src kinase by CD44 stabilizes the structure of the Golgi apparatus by regulating the polymerization of the actin cytoskeleton (7). See the text for further details and references.
